A KEGG module

[Reaction steps]
1) ATP => 3'-Keto-3'-deoxy-ATP. ATP + NAD+ <=> 3'-Keto-3'-deoxy-ATP + NADH + H+ (R05668, EC 1.-.-.-); catalysed by puromycin biosynthesis protein Pur10 (pur10, K12628).
2) 3'-Keto-3'-deoxy-ATP => 3'-Keto-3'-deoxy-AMP. 3'-Keto-3'-deoxy-ATP <=> 3'-Keto-3'-deoxy-AMP + Diphosphate (R05669, EC 3.-.-.-); catalysed by puromycin biosynthesis protein Pur7 (pur7, K12629).
3) 3'-Keto-3'-deoxy-AMP => 3'-Amino-3'-deoxy-AMP. 3'-Keto-3'-deoxy-AMP <=> 3'-Amino-3'-deoxy-AMP (R05670, EC 2.-.-.-); catalysed by puromycin biosynthesis protein Pur4 (pur4, K12630).
4) 3'-Amino-3'-deoxy-AMP + L-Tyrosine => N6,N6,O-Tridemethylpuromycin-5'-phosphate. 3'-Amino-3'-deoxy-AMP + L-Tyrosine <=> N6,N6,O-Tridemethylpuromycin-5'-phosphate (R05671); catalysed by puromycin biosynthesis protein Pur6 (pur6, K12631).
5) N6,N6,O-Tridemethylpuromycin-5'-phosphate => N-Acetyl-N6,N6,O-tridemethylpuromycin-5'-phosphate. N6,N6,O-Tridemethylpuromycin-5'-phosphate + Acetyl-CoA <=> N-Acetyl-N6,N6,O-tridemethylpuromycin-5'-phosphate + CoA (R05672, EC 2.3.-.-); catalysed by puromycin N-acetyltransferase (pac, K12632).
6) N-Acetyl-N6,N6,O-tridemethylpuromycin-5'-phosphate => N-Acetyl-N6,O-didemethylpuromycin-5'-phosphate. N-Acetyl-N6,N6,O-tridemethylpuromycin-5'-phosphate + S-Adenosyl-L-methionine <=> N-Acetyl-N6,O-didemethylpuromycin-5'-phosphate + S-Adenosyl-L-homocysteine (R05673, EC 2.-.-.-); catalysed by N-methyl-transferase (pur5, K12633).
7) N-Acetyl-N6,O-didemethylpuromycin-5'-phosphate => N-Acetyl-O-demethylpuromycin-5'-phosphate. N-Acetyl-N6,O-didemethylpuromycin-5'-phosphate + S-Adenosyl-L-methionine <=> N-Acetyl-O-demethylpuromycin-5'-phosphate + S-Adenosyl-L-homocysteine (R05674, EC 2.-.-.-); catalysed by N-methyl-transferase (pur5, K12633).
8) N-Acetyl-O-demethylpuromycin-5'-phosphate => N-Acetyl-O-demethylpuromycin. N-Acetyl-O-demethylpuromycin-5'-phosphate <=> N-Acetyl-O-demethylpuromycin (R05675); catalysed by puromycin biosynthesis protein Pur3 (pur3, K12634).
9) N-Acetyl-O-demethylpuromycin => N-Acetylpuromycin. N-Acetyl-O-demethylpuromycin + S-Adenosyl-L-methionine <=> N-Acetylpuromycin + S-Adenosyl-L-homocysteine (R05676, EC 2.1.1.38); catalysed by O-demethylpuromycin O-methyltransferase (dmpM, K12635).
10) N-Acetylpuromycin => Puromycin. N-Acetylpuromycin + H2O <=> Puromycin + Acetate (R05677); catalysed by N-acetylpuromycin N-acetylhydrolase (napH, K12636).

[Required orthologs, block by block]
1) puromycin biosynthesis protein Pur10 (pur10, K12628)
2) puromycin biosynthesis protein Pur7 (pur7, K12629)
3) puromycin biosynthesis protein Pur4 (pur4, K12630)
4) puromycin biosynthesis protein Pur6 (pur6, K12631)
5) puromycin N-acetyltransferase (pac, K12632)
6) N-methyl-transferase (pur5, K12633)
7) puromycin biosynthesis protein Pur3 (pur3, K12634)
8) O-demethylpuromycin O-methyltransferase (dmpM, K12635)
9) N-acetylpuromycin N-acetylhydrolase (napH, K12636)

[Logical definition]
K12628 K12629 K12630 K12631 K12632 K12633 K12634 K12635 K12636

[Organisms with the complete set]
- 1 genomes: Bacteria 1
- Including Streptomyces alboniger

Name of this module: Puromycin biosynthesis, ATP => puromycin
KEGG module M00889
Class: Pathway modules > Biosynthesis of other secondary metabolites > Biosynthesis of other antibiotics

[Pathways]
- Biosynthesis of various antibiotics (map00998)
- Metabolic pathways (map01100)
- Biosynthesis of secondary metabolites (map01110)

[References]
- Tercero JA et al. The biosynthetic pathway of the aminonucleoside antibiotic puromycin, as deduced from the molecular analysis of the pur cluster of Streptomyces alboniger. J Biol Chem 271:1579-90 (1996) PMID:8576156
